Organism: Mus musculus
Source: PhosphoSitePlus regulatory sites

Modified sites with a known effect (1):
- S59 phosphorylation: KGKMKKLsQPAEEDL | function: protein degradation; ubiquitination | process: cytoskeletal reorganization | PMID 37450577

Protein: Hdac6 (histone deacetylase 6)
Protein type: DEACETYLASE; Deacetylase; EC 3.5.1.98; Nuclear receptor co-regulator; Ubiquitin conjugating system
UniProt: Q9Z2V5
